EC 4.2.1.24, porphobilinogen synthase (SABIO-RK enzyme)
Other names: 5-aminolevulinate hydro-lyase (adding 5-aminolevulinate and cyclizing; porphobilinogen-forming); aminolevulinate dehydratase; delta-aminolevulinate dehydratase; delta-aminolevulinic acid dehydrase; delta-aminolevulinic acid dehydratase; aminolevulinic dehydratase; delta-aminolevulinic dehydratase; 5-levulinic acid dehydratase; 5-aminolevulinate hydro-lyase (adding 5-aminolevulinate and cyclizing)
Class: Lyases > Carbon-oxygen lyases > Hydro-lyases

Reactions measured:
- 2 5-Aminolevulinate <-> 2 H2O + Porphobilinogen